# bunolol
Type: synthetic organic, approved drug

Targets:
β1-adrenoceptor [ADRB1] (antagonist, non-selective; pKi 8.3-8.4; human; PMID 41485077, 41289653)
β1-adrenoceptor [ADRB1] (antagonist; pA2 8.9; human; PMID 41289653)
β2-adrenoceptor [ADRB2] (antagonist; pA2 10.3; human; PMID 41289653)
β2-adrenoceptor [ADRB2] (antagonist, non-selective; pKi 10.1; human; PMID 41485077, 41289653)
β3-adrenoceptor [ADRB3] (antagonist, non-selective; pKi 6.8; human; PMID 14744619)
β3-adrenoceptor [Adrb3] (antagonist, non-selective; pKi 6.4; rat; PMID 14744619)
β3-adrenoceptor [Adrb3] (antagonist, non-selective; pKi 6.3; mouse; PMID 14744619)